Organism: Homo sapiens
Source: UniProt family, family

Members (4):
- OTUB1, OTUB2, OTULIN, OTULINL

Category: Peptidase C65